Reaction: GDP-L-fucose + Sialyl-3-paragloboside <=> GDP + IV3NeuAc,III3Fuc-nLc4Cer
KEGG reaction R06075

## Equation
GDP-L-fucose + Sialyl-3-paragloboside <=> GDP + IV3NeuAc,III3Fuc-nLc4Cer

## Pathways
  Glycosphingolipid biosynthesis - lacto and neolacto series (map00601)
  Metabolic pathways (map01100)

## Enzymes
  3-galactosyl-N-acetylglucosaminide 4-alpha-L-fucosyltransferase (EC 2.4.1.65)
  (EC 2.4.1.-)

## Orthologs
  galactoside 3(4)-fucosyltransferase 3 (FUT3, K00716): human FUT3
  galactoside alpha-1,3-fucosyltransferase 4 (FUT4, K07632): human FUT4
  galactoside alpha-1,3-fucosyltransferase 5 (FUT5, K07633): human FUT5
  galactoside alpha-1,3-fucosyltransferase 6 (FUT6, K07634): human FUT6
  galactoside alpha-1,3-fucosyltransferase 7 (FUT7, K07635): human FUT7
